Relations of Homo sapiens ATAD1 in PathBank, through Pathway Commons
The pairs below are inferred automatically from reactions and complexes. Any citations are for those, not for the pair itself.

ATAD1 catalyses a step that follows the step catalysed by CAT; TYRP1.